Pathway: protein neddylation
Organism: Danio rerio (Zebrafish) (Brachydanio rerio)

Class: Protein modification

Member: NEDD8-activating enzyme E1 regulatory subunit, gene nae1, UniProt Q7SXP2
  Function: Regulatory subunit of the dimeric uba3-nae1 E1 enzyme. E1 activates nedd8 by first adenylating its C-terminal glycine residue with ATP, thereafter linking this residue to the side chain of the catalytic cysteine, yielding a nedd8-uba3 thioester and free AMP. E1 finally transfers nedd8 to the catalytic cysteine of ube2m (By similarity). The covalent attachment of nedd8 to target proteins is known as 'neddylation' and the process is involved in the regulation of cell growth, viability and development.
Member: NEDD8-activating enzyme E1 catalytic subunit, gene uba3, UniProt Q7ZVX6, EC 6.2.1.64
  ATP + [NEDD8 protein] + [E1 NEDD8-activating enzyme]-L-cysteine = AMP + diphosphate + [E1 NEDD8-activating enzyme]-S-[NEDD8 protein]-yl-L-cysteine.
Member: NEDD8-conjugating enzyme UBE2F, gene ube2f, UniProt Q6NY82, EC 2.3.2.34
  [E1 NEDD8-activating enzyme]-S-[NEDD8 protein]-yl-L-cysteine + [E2 NEDD8-conjugating enzyme]-L-cysteine = [E1 NEDD8-activating enzyme]-L-cysteine + [E2 NEDD8-conjugating enzyme]-S-[NEDD8-protein]-yl-L-cysteine.
  Evidence for the pathway: by similarity
